Organism: Various betaproteobacteria
Source: RegPrecise 3
Regulator type: Transcription factor
Regulation mode: repressor
Genomes: Neisseria meningitidis MC58 (4 genes); Chromobacterium violaceum ATCC 12472 (5 genes); Laribacter hongkongensis HLHK9 (6 genes)
Most common sites: GTAATGTTATATAATAACAAACT, GGCTTGTTTTACCATAACAGATG, CAAACGTTATACAGTATCATATC, GCGATGTTATACAGTAACATTAT, GTTACGGCATAACATAACGAAAT

Regulated gene orthologs, most conserved first:
- znuA (Zinc ABC transporter, periplasmic-binding protein ZnuA): 3 of 3 genomes (NMB0586, CV3064, LHK_01349)
- znuC (Zinc ABC transporter, ATP-binding protein ZnuC): 3 of 3 genomes (NMB0588, CV3066, LHK_01347)
- znuB (Zinc ABC transporter, inner membrane permease protein ZnuB): 3 of 3 genomes (NMB0587, CV3065, LHK_01348)
- zur2 (Zinc uptake regulation protein Zur): 2 of 3 genomes (CV3068, LHK_01344)
- yciC (Putative zinc chaperone, COG0523 family): 2 of 3 genomes (CV3067, LHK_01345)
- omr (Predicted zinc-related TonB-dependent outer membrane transporter): 1 of 3 genomes (NMB0964)
- LHK_01346 (Hypothetical protein): 1 of 3 genomes (LHK_01346)

Regulog: Zur2 - Various betaproteobacteria
Biological process: Zinc homeostasis
Effector: Zinc ion, (Zn2+)
Regulator family: FUR
